A compound

## Properties
- Formula: C6H6O3
- Exact mass: 126.0317
- Mol weight: 126.11

## Reactions
- Phloretin + H2O <=> Phloretate + this compound (R02901, EC 3.7.1.4)
- 1,2,3-Trihydroxybenzene <=> this compound (R04297, EC 5.4.4.9)
- Dihydrophloroglucinol + NADP+ <=> this compound + NADPH + H+ (R05308, EC 1.3.1.57)
- 3 Malonyl-CoA <=> this compound + 3 CoA + 3 CO2 (R10967, EC 2.3.1.253)
- 2 2-Acetylphloroglucinol <=> 2,4-Diacetylphloroglucinol + this compound (R12087, EC 2.3.1.272)
- 3-Hydroxyphloretin + H2O <=> 3,4-Dihydroxyphenylpropanoate + this compound (R13082, EC 3.7.1.4)
- Alphitonin + 2 H2O <=> 3,4-Dihydroxyphenylacetate + this compound + CO2 + 2 H+ (R13085)
- Maesopsin <=> 4-Hydroxyphenylacetate + this compound (R13086)

## Pathways
- Aminobenzoate degradation (map00627)
- Degradation of flavonoids (map00946)
- Metabolic pathways (map01100)
- Microbial metabolism in diverse environments (map01120)

## Modules
- Flavone degradation, luteolin/apigenin => DHCA/phloretate (M00967)

The compound described above: Phloroglucinol
KEGG compound C02183
Also called: 1,3,5-Benzenetriol; 1,3,5-Trihydroxybenzene; Benzene-1,3,5-triol

## Comment
- Same as: D00152

## Cross-references
- CAS: 108-73-6
- PubChem: 5254
- ChEBI: 16204
- KNApSAcK: C00002665
- PDB-CCD: 13X[PDBj]
- J-GLOBAL: J2.866E
